Target: MCM3
Organism: Homo sapiens
Identifier: P25205
Protein name: DNA replication licensing factor MCM3

Regulation collected from pathway and interaction resources:
- CDC7 (Cell division cycle 7-related protein kinase) activates MCM3 [ACSN, BioGRID, HINT, HPRD, Lit-BM-17, PhosphoPoint, SPIKE, Wang; PMID 15279786, 17018296, 17102137, 17116885, 17296725, 17303408, 17582221, 17660363, 18590585, 19793801, 7575488, 9250678, 15232106, 17145710]
- CDK1 (Cyclin-dependent kinase 1) activates MCM3 [ACSN, REACH, RLIMS-P, SPIKE, Sparser, Wang, iPTMnet, phosphoELM; PMID 15279786, 17102137, 17116885, 17296725, 17303408, 17582221, 17660363, 18590585, 19793801, 7575488, 17242355, 18524952, 21658608, 33572760]
- CDK2 (Cyclin-dependent kinase 2) activates MCM3 [ACSN, HINT, HPRD, Lit-BM-17, PhosphoPoint, PhosphoSite, REACH, RLIMS-P, SIGNOR, SPIKE, Sparser, iPTMnet, phosphoELM; PMID 15279786, 17102137, 17116885, 17296725, 17303408, 17582221, 17660363, 18590585, 19793801, 7575488, 21965652, 15232106, 30062004, 16189514]
- DBF4 (Protein DBF4 homolog A) activates MCM3 [ACSN, HPRD, SPIKE, Wang; PMID 15279786, 17018296, 17102137, 17116885, 17296725, 17303408, 17582221, 17660363, 18590585, 19793801, 7575488, 12614612, 16189514]
- PPP2R1A (Serine/threonine-protein phosphatase 2A 65 kDa regulatory subunit A alpha isoform) acts on MCM3 [ACSN, HPRD; PMID 10921877, 12370081, 16885030, 16916641, 17102137, 17116885, 17296725, 17582221, 19793801, 19890961, 21159657, 21376459, 17540176]
- PPP2R1B (Serine/threonine-protein phosphatase 2A 65 kDa regulatory subunit A beta isoform) acts on MCM3 [ACSN, HPRD; PMID 10921877, 12370081, 16885030, 16916641, 17102137, 17116885, 17296725, 17582221, 19793801, 19890961, 21159657, 21376459, 17540176]
- CCNA1 (Cyclin-A1) acts on MCM3 [ACSN, SPIKE; PMID 15279786, 17102137, 17116885, 17296725, 17303408, 17582221, 17660363, 18590585, 19793801, 7575488, 17145710]
- MCM3AP (Germinal-center associated nuclear protein) activates MCM3 [BioGRID, HINT, HPRD, Lit-BM-17, Wang; PMID 10733502, 12226073, 11024281, 9712829]
- ATM (Serine-protein kinase ATM) activates MCM3 [PhosphoSite, REACH, SIGNOR, SPIKE, Sparser, Wang, dbPTM, iPTMnet; PMID 15210935, 30062004]
- ATR (Serine/threonine-protein kinase ATR) acts on MCM3 [PhosphoSite, REACH, SPIKE, Sparser, iPTMnet; PMID 24685613, 17478428]
- E2F1 (Transcription factor E2F1) activates MCM3 [ACSN, SPIKE, Wang; PMID 12909625, 18319725]
- E2F4 (Transcription factor E2F4) activates MCM3 [ACSN, SPIKE; PMID 12909625, 18319725]
- E2F6 (Transcription factor E2F6) activates MCM3 [ACSN, SPIKE; PMID 12909625, 18319725]
- PLK1 (Serine/threonine-protein kinase PLK1) acts on MCM3 [HPRD, PhosphoPoint, SPIKE; PMID 15654075, 17145710]
- CCNE2+CDK2 complex activates MCM3 [SIGNOR; PMID 21965652]
- CHEK1 (Serine/threonine-protein kinase Chk1) acts on MCM3 [PhosphoSite, iPTMnet; PMID 18283219]
- DAPK1 (Death-associated protein kinase 1) activates MCM3 [HPRD, PhosphoSite, SIGNOR, SPIKE, iPTMnet, phosphoELM; PMID 18283219]
- MYC (Myc proto-oncogene protein) activates MCM3 [SPIKE; PMID 17093053]
- MYCN (N-myc proto-oncogene protein) activates MCM3 [SPIKE; PMID 17826980]
- Signalling regulators without a cited paper, each activates MCM3: E2F2, E2F3, FGF13, TFDP1 [Wang]
- CEBPB (CCAAT/enhancer-binding protein beta) induces transcription of MCM3 [ExTRI, NTNU.Curated; PMID 22722334]
- E2F4 (Transcription factor E2F4) induces transcription of MCM3 [DoRothEA-A, ENCODE-proximal, HTRIdb, PAZAR, RegNetwork, TRED, DoRothEA confidence A; PMID 17531812]
- E2F6 (Transcription factor E2F6) induces transcription of MCM3 [HTRI, HTRIdb, DoRothEA confidence D; PMID 12909625]
- FOXP3 (Forkhead box protein P3) regulates transcription of MCM3 [HTRIdb; PMID 20554955]
- MYCN (N-myc proto-oncogene protein) induces transcription of MCM3 [DoRothEA-A, HTRI, HTRIdb, TRRUST, DoRothEA confidence A; PMID 17826980]
- hsa-miR-147a targets the mRNA of MCM3 [miRTarBase; PMID 23028679]
- hsa-miR-210-3p targets the mRNA of MCM3 [miRTarBase; PMID 23028679]
- hsa-miR-4270 targets the mRNA of MCM3 [miRTarBase; PMID 38200573]
- Phosphorylation at Ser112 by CDK1 [KEA, REACH, RLIMS-P, Sparser; PMID 18524952, 21658608, 33572760]
- Phosphorylation at Ser160 by DAPK1 [KEA, PhosphoSite, SIGNOR, phosphoELM; PMID 18283219]; CHEK1 [PhosphoSite]
- Phosphorylation at Ser205 by DAPK1 [HPRD, PhosphoSite, phosphoELM]
- Phosphorylation at Ser535 by ATM [PhosphoSite, REACH, SIGNOR, Sparser, dbPTM; PMID 15210935, 30062004]; ATR [PhosphoSite, REACH, Sparser; PMID 24685613]
- Phosphorylation at Ser580 by ATM [PhosphoSite]; ATR [PhosphoSite]
- Phosphorylation at Thr719 by CDK1 [KEA; PMID 17242355, 18524952]
- Phosphorylation at Thr722 by CDK2 [PhosphoSite, REACH, RLIMS-P, SIGNOR, Sparser; PMID 21965652, 30062004]; CCNE2 [SIGNOR; PMID 21965652]
- Phosphorylation at Ser728 by ATM [PhosphoSite, REACH, Sparser; PMID 30062004]
- Phosphorylation at Thr767 by CDK2 [HPRD, PhosphoSite, phosphoELM]
- Binding partners, no direction known: CDC45 [HPRD, SPIKE, Wang; PMID 12614612, 16189514]; CDC5L [HPRD, Lit-BM-17, SPIKE; PMID 15232106, 16189514]; CDC6 [HPRD, Lit-BM-17, SPIKE; PMID 10464337, 15232106, 17145710]; HAUS1 [HPRD, SPIKE; PMID 15232106, 16189514]; MCM10 [HPRD, Lit-BM-17, SPIKE; PMID 11095689, 15232106, 16189514]; MCM2 [HINT, HPRD, IntAct, Lit-BM-17, SPIKE, Wang; PMID 15236977, 16899510, 17296731, 22540012, 26167883, 31467278, 32453425, 33961781, 34700328, 36608662, 12614612, 15232106, 16189514]; MCM4 [HINT, HPRD, Wang; PMID 16902406, 33961781, 12614612]; MCM5 [BioGRID, HINT, HPRD, IntAct, Lit-BM-17, SPIKE, Wang; PMID 25843623, 11248027, 12364596, 15236977, 22540012, 32453425, 33961781, 34694004, 34700328, 36608662, 37506699, 12614612, 15232106, 25963833, 16189514]; MCM6 [HINT, HPRD, IntAct, Lit-BM-17, SPIKE, Wang; PMID 26496610, 33961781, 12614612, 15232106, 16189514]; MCM7 [HINT, HPRD, SPIKE, Wang; PMID 15236977, 17296731, 23764002, 32453425, 33961781, 34694004, 34700328, 36608662, 37506699, 10464337, 12614612, 7601140, 8631321, 16189514]; MCMBP [HINT, InnateDB, IntAct; PMID 17296731, 22540012, 24299456, 33961781]; ORC2 [HINT, HPRD, SPIKE, Wang; PMID 12364596, 12614612, 17145710]; ORC4 [HPRD, Lit-BM-17, SPIKE, Wang; PMID 12614612, 15232106, 16189514]; ORC5 [HPRD, Lit-BM-17, SPIKE, Wang; PMID 12614612, 15232106, 17145710]; STAT1 [HPRD, SPIKE; PMID 9843502, 16189514]

Intercellular roles and location: intracellular